Pathway figure: Downstream pathways of top targets for putative drugs for glioma treatment predicted by CANDO
Paper: Multiscale analysis and optimal glioma therapeutic candidate discovery using the CANDO platform. Sumei Xu, et al. J Cheminform. 2026;18(NA). PMC13185303, F3
Text mining of the figure suggests these Homo sapiens genes: PIK3CA, PIK3CB, PIK3CD, PIK3CG, PIK3R3, PIK3R4, PIK3R5, PIK3R6, PIK3R1, PIK3R2, AKT1, AKT2, AKT3, GABPA, NFE2L2, EPHB2, MAPK1, MAPK3, MTOR, TUBD1, TUBE1, TUBA1A, TUBA1B, TUBA1C, TUBA3C, TUBA3D, TUBA3E, TUBA4A, TUBA8, TUBAL3, TUBB, TUBB1, TUBB2A, TUBB2B, TUBB3, TUBB4A, TUBB4B, TUBB6, TUBG1, TUBG2

Caption: Downstream pathways of top targets for putative drugs for glioma treatment predicted by CANDO. The top targets for putative drugs for glioma are those with the strongest interactions as predicted by our CANDO platform (Table 2) and verified by a functional annotation search ("Determining overlap between protein functional annotations and CANDO predicted top targets" section). The phosphatidylinositol-3’-kinase (PI3K)/Akt, mammalian target of rapamycin (mTOR), Janus kinase (JAK)/signal transducer and activator of transcription 3 (STAT3) pathways play important roles in the biology of malignant gliomas [85–88]. Topotecan, irinotecan, and cryptotanshinone all interact with acetylcholinesterase (ACHE), ranking 8th (topotecan and irinotecan) and 1st (cryptotanshinone), respectively. Compounds resiniferatoxin and topotecan strongly interact with the thyroid hormone receptor beta (THRB). The targets ACHE and THRB both influence glioma cell proliferation and survival by regulating the PI3K/Akt signaling pathway (blue). Cell cycle arrest is one of the most well-studied mechanisms accounting for the antitumor activity of vitamin D in gliomas (orange). The compound chrysin interacts with cyclin-dependent kinase 1 (CDK1), targeting glioma cell proliferation via the ERK/Nrf2 signaling pathway (green). Dihydrofolate reductase (DHFR) and thymidylate synthase (TYMS) are key targets of folic acid, modulating glioma cell proliferation through the mTOR signaling pathway (red). Taxanes (e.g., cabazitaxel) and vinca alkaloids (e.g., vinblastine) interact with tubulin alpha-1C, influencing glioma through the JAK-STAT pathway (yellow). Our study allows for comprehensive mechanistic understanding of drug candidate behavior across multiple scales, showcasing the CANDO platform’s capability to accurately identify novel drug candidates and their mechanisms through a multifaceted strategy
